iCHOv1: PYRIMIDINE CATABOLISM
Organism: Cricetulus griseus
35 reactions and 14 genes.

- Cytosine + H2O + H+ → Ammonium + Uracil in the cytosol. Cytosine deaminase (EC 3.5.4.1), no gene assigned. Rhea 20605, 20606; KEGG R00974; MetaNetX MNXR96927.
- 5,6-dihydrouracil + NADP+ ⇌ H+ + NADPH + Uracil in the cytosol. Dihydrouracil dehydrogenase (NADP) (EC 1.3.1.2), encoded by Dpyd. Rhea 18094, 18095; KEGG R00978; MetaNetX MNXR97814.
- Phosphate + Uridine ⇌ Alpha-D-Ribose 1-phosphate + Uracil in the cytosol. Pyrimidine-nucleoside phosphorylase (uracil) (EC 2.4.2.3, 2.4.2.2), encoded by Upp1 or Upp2. Rhea 24391, 24388; KEGG R01876; MetaNetX MNXR103377.
- 5,6-dihydrouracil + NAD+ ⇌ H+ + NADH + Uracil in the cytosol. Dihydrouracil dehydrogenase (NAD) (EC 1.3.1.1), no gene assigned. Rhea 20189, 20192; KEGG R00977; MetaNetX MNXR97816.
- D-3-Amino-isobutanoate + Pyruvate ⇌ 2-Methyl-3-oxopropanoate + L-Alanine in the mitochondria. D-3-Amino-isobutanoate:pyruvate aminotransferase, mitochondrial (EC 2.6.1.40), no gene assigned. MetaNetX MNXR97068.
- D-3-Amino-isobutanoate + 2-Oxoglutarate ⇌ 2-Methyl-3-oxopropanoate + L-Glutamate in the mitochondria. (R)-3-Amino-2-methylpropanoate:2-oxoglutarate aminotransferase EC:2.6.1.22, no gene assigned. MetaNetX MNXR105346.
- 5,6-dihydrouracil + H2O → N-Carbamoyl-beta-alanine + H+ in the cytosol. Dihydropyrimidinase (5,6-dihydrouracil) (EC 3.5.2.2), encoded by Dpys. Rhea 16121, 16122; KEGG R02269; MetaNetX MNXR97432.
- N-Carbamoyl-beta-alanine + H2O + 2 H+ → Beta-Alanine + CO2 + Ammonium in the cytosol. B-ureidopropionase (EC 3.5.1.6), encoded by Upb1. Rhea 11185, 11187; KEGG R00905; MetaNetX MNXR96347.
- DUTP + H2O → DUMP + H+ + Diphosphate in the cytosol. DUTP diphosphatase (EC 3.6.1.-, 3.6.1.23, 3.6.1.9), no gene assigned. Rhea 10251, 10249; KEGG R02100; MetaNetX MNXR97822.
- DUMP + H2O → Deoxyuridine + Phosphate in the cytosol. 5'-nucleotidase (dUMP) (EC 3.1.3.5, 3.1.3.89), encoded by Nt5c3a or Nt5c or Nt5c2. Rhea 29358, 29355; KEGG R02102; MetaNetX MNXR102028.
- H2O + UMP → Phosphate + Uridine in the cytosol. 5'-nucleotidase (UMP) (EC 3.1.3.5), encoded by Nt5c3a or Nt5c or Nt5c2. Rhea 29362, 29360; KEGG R00963; MetaNetX MNXR102032.
- H2O + UMP → Phosphate + Uridine in the lysosome. 5'-nucleotidase (UMP), lysosome (EC 3.1.3.5), encoded by Acp2. Rhea 29362, 29360; KEGG R00963; MetaNetX MNXR102032.
- DCMP + H2O → Deoxycytidine + Phosphate in the lysosome. 5'-nucleotidase (dCMP), lysosomal (EC 3.1.3.5, 3.1.3.89), encoded by Acp2. Rhea 29364, 29365; KEGG R01664; MetaNetX MNXR102033.
- CMP + H2O → Cytidine + Phosphate in the cytosol. 5'-nucleotidase (CMP) (EC 3.1.3.5, 3.1.3.91), encoded by Nt5c3a. Rhea 29370, 29368; KEGG R00511; MetaNetX MNXR102034.
- Cytidine + H2O + H+ → Ammonium + Uridine in the cytosol. Cytidine deaminase (EC 3.5.4.5), encoded by Cda or Aicda. Rhea 16069, 16070; KEGG R01878; MetaNetX MNXR97039.
- CMP + H2O → Cytidine + Phosphate in the lysosome. 5'-nucleotidase (CMP), lysosome (EC 3.1.3.5, 3.1.3.91), encoded by Acp2. Rhea 29370, 29368; KEGG R00511; MetaNetX MNXR102034.
- DTMP + H2O → Phosphate + Thymidine in the cytosol. 5'-nucleotidase (dTMP) (EC 3.1.3.35, 3.1.3.89, 3.1.3.5), encoded by Nt5c3a or Nt5c or Nt5c2. Rhea 11081, 11083; KEGG R01569; MetaNetX MNXR102035.
- Phosphate + Thymidine ⇌ 2-Deoxy-D-ribose 1-phosphate + Thymine in the cytosol. Thymidine phosphorylase (EC 2.4.2.4, 2.4.2.2), encoded by Tymp. Rhea 16040, 16038; KEGG R01570; MetaNetX MNXR104887.
- 2-Deoxy-D-ribose 1-phosphate + H2O → Deoxyribose + Phosphate in the cytosol. 2-deoxy-D-ribose 1-phosphate phosphorylase, no gene assigned. MetaNetX MNXR94795.
- 5,6-Dihydrothymine + NADP+ ⇌ H+ + NADPH + Thymine in the cytosol. Dihydrothymin dehydrogenase (NADP) (EC 1.3.1.2), encoded by Dpyd. MetaNetX MNXR97815.
- H+ + NADH + Thymine → 5,6-Dihydrothymine + NAD+ in the cytosol. 5,6-Dihydrothymine:NAD+ oxidoreductase Pyrimidine metabolism EC:1.3.1.1, no gene assigned. Rhea 28791, 28794; KEGG R01414; MetaNetX MNXR105323.
- 5,6-Dihydrothymine + H2O → 3-Ureidoisobutyrate + H+ in the cytosol. Dihydropyrimidinase (dihydrothymine) (EC 3.5.2.2), encoded by Dpys. Rhea 37335, 37336; MetaNetX MNXR97433.
- 3-Ureidoisobutyrate + H2O + 2 H+ → D-3-Amino-isobutanoate + CO2 + Ammonium in the cytosol. Beta-ureidopropionase (D-3-amino-isobutanoate forming), encoded by Upb1. MetaNetX MNXR96346.
- DTMP + H2O → Phosphate + Thymidine in the lysosome. 5'-nucleotidase (dTMP), lysosomal (EC 3.1.3.35, 3.1.3.89, 3.1.3.5), encoded by Acp2. Rhea 11081, 11083; KEGG R01569; MetaNetX MNXR102035.
- H+ + NADH + Thymine → 5,6-Dihydrothymine + NAD+ in the mitochondria. 5,6-Dihydrothymine:NAD+ oxidoreductase Pyrimidine metabolism EC:1.3.1.1, no gene assigned. Rhea 28791, 28794; KEGG R01414; MetaNetX MNXR105323.
- CTP + H2O ⇌ CDP + H+ + Phosphate in the extracellular space. CTP diphosphohydrolase Pyrimidine metabolism EC:3.6.1.5 (EC 3.6.1.15), no gene assigned. Rhea 29389, 29387; KEGG R00569; MetaNetX MNXR102045.
- CDP + H2O ⇌ CMP + H+ + Phosphate in the extracellular space. CDP diphosphohydrolase Pyrimidine metabolism EC:3.6.1.5 (EC 3.6.1.6), no gene assigned. KEGG R00514; MetaNetX MNXR96559.
- H2O + UTP → H+ + Diphosphate + UMP in the extracellular space. Uridine triphosphate pyrophosphohydrolase Pyrimidine metabolism EC:3.6.1.19 (EC 3.6.1.8, 3.6.1.9), no gene assigned. Rhea 29397, 29398; KEGG R00662; MetaNetX MNXR102055.
- DGTP + H2O ⇌ DGMP + H+ + Diphosphate in the extracellular space. 2-Deoxyguanosine 5-triphosphate pyrophosphohydrolase Purine metabolism EC:3.6.1.19 (EC 3.6.1.-, 3.6.1.9), no gene assigned. Rhea 28364, 28363; KEGG R01855; MetaNetX MNXR102049.
- DTTP + H2O ⇌ DTDP + H+ + Phosphate in the extracellular space. DTTP nucleotidohydrolase Pyrimidine metabolism EC:3.6.1.39 (EC 3.6.1.5), no gene assigned. Rhea 19015, 19013; KEGG R02095; MetaNetX MNXR102048.
- DTDP + H2O ⇌ DTMP + H+ + Phosphate in the extracellular space. DTDP diphosphohydrolase Pyrimidine metabolism EC:3.6.1.5, no gene assigned. KEGG R02092; MetaNetX MNXR97807.
- ATP + Deoxycytidine → ADP + DCMP + H+ in the cytosol. Deoxycytidine kinase (EC 2.7.1.74, 2.7.1.145, 2.7.1.213), encoded by Tk2. Rhea 46041, 46043; KEGG R01666; MetaNetX MNXR95433.
- DCMP + H2O + H+ → DUMP + Ammonium in the cytosol. DCMP deaminase (EC 3.5.4.12), encoded by Dctd. Rhea 22925, 22927; KEGG R01663; MetaNetX MNXR97185.
- DCMP + H2O → Deoxycytidine + Phosphate in the cytosol. 5'-nucleotidase (dCMP) (EC 3.1.3.5, 3.1.3.89), encoded by Nt5c3a or Nt5c or Nt5c2. Rhea 29364, 29365; KEGG R01664; MetaNetX MNXR102033.
- Deoxycytidine + H2O + H+ → Deoxyuridine + Ammonium in the cytosol. Deoxycytidine deaminase (EC 3.5.4.5), encoded by Cda or Aicda. Rhea 13436, 13434; KEGG R02485; MetaNetX MNXR97207.